Peptidoglycan biosynthesis in Azorhizobium caulinodans (strain ATCC 43989 / DSM 5975 / JCM 20966 / LMG 6465 / NBRC 14845 / NCIMB 13405 / ORS 571)

Class: Cell wall biogenesis

Member: D-alanine--D-alanine ligase, gene ddl (AZC_4561), UniProt A8HZA8, EC 6.3.2.4
  2 D-alanine + ATP = D-alanyl-D-alanine + ADP + phosphate + H(+) [RHEA:11224]
  Cofactors: Mg(2+), Mn(2+)
  Location: Cytoplasm
  Evidence for the pathway: by sequence model
Member: Phospho-N-acetylmuramoyl-pentapeptide-transferase, gene mraY (AZC_4541), UniProt A8HZ57, EC 2.7.8.13
  UDP-N-acetyl-alpha-D-muramoyl-L-alanyl-gamma-D-glutamyl-meso-2,6-diaminopimeloyl-D-alanyl-D-alanine + di-trans,octa-cis-undecaprenyl phosphate = di-trans,octa-cis-undecaprenyl diphospho-N-acetyl-alpha-D-muramoyl-L-alanyl-D-glutamyl-meso-2,6-diaminopimeloyl-D-alanyl-D-alanine + UMP [RHEA:28386]
  Cofactors: Mg(2+)
  Location: Cell inner membrane; Multi-pass membrane protein
  Function: Catalyzes the initial step of the lipid cycle reactions in the biosynthesis of the cell wall peptidoglycan: transfers peptidoglycan precursor phospho-MurNAc-pentapeptide from UDP-MurNAc-pentapeptide onto the lipid carrier undecaprenyl phosphate, yielding undecaprenyl-pyrophosphoryl-MurNAc-pentapeptide, known as lipid I.
  Evidence for the pathway: by sequence model
Member: UDP-N-acetylglucosamine 1-carboxyvinyltransferase, gene murA (AZC_3151), UniProt A8IC24, EC 2.5.1.7
  phosphoenolpyruvate + UDP-N-acetyl-alpha-D-glucosamine = UDP-N-acetyl-3-O-(1-carboxyvinyl)-alpha-D-glucosamine + phosphate [RHEA:18681]
  Location: Cytoplasm
  Function: Cell wall formation. Adds enolpyruvyl to UDP-N-acetylglucosamine.
  Evidence for the pathway: by sequence model
Member: UDP-N-acetylenolpyruvoylglucosamine reductase, gene murB (AZC_4560), UniProt A8HZA5, EC 1.3.1.98
  UDP-N-acetyl-alpha-D-muramate + NADP(+) = UDP-N-acetyl-3-O-(1-carboxyvinyl)-alpha-D-glucosamine + NADPH + H(+) [RHEA:12248]
  Cofactors: FAD
  Location: Cytoplasm
  Function: Cell wall formation.
  Evidence for the pathway: by sequence model
Member: UDP-N-acetylmuramate--L-alanine ligase, gene murC (AZC_4556), UniProt A8HZ95, EC 6.3.2.8
  UDP-N-acetyl-alpha-D-muramate + L-alanine + ATP = UDP-N-acetyl-alpha-D-muramoyl-L-alanine + ADP + phosphate + H(+) [RHEA:23372]
  Location: Cytoplasm
  Function: Cell wall formation.
  Evidence for the pathway: by sequence model
